Regulon: TEC1 regulon (part 1 of 3)
Species: Saccharomyces cerevisiae S288c
Database: YEASTRACT+
Systematic name: YBR083W
Product: Tec1p
Targets: 5570 genes: 524 with DNA binding evidence, 5505 with expression evidence, 460 with both
Sign: positive means that the factor raises the gene's expression

Chip-on-chip (direct evidence; Zeitlinger 2003, PMID 12732146). Strain S288c. Condition: YPD medium + alpha-factor. Genes bound (16):
ADH7, AAD3, YDR543C, YDR544C, YRF1-1, YER189W, YRF1-2, MSR1, YLL065W, YLR463C, YLR465C, YRF1-5, YRF1-6, YNL338W, YNL337W, MUM2

ChIP (direct evidence; Borneman 2006, PMID 16449570). Strain S288c. Condition: Low nitrogen (SLAD) medium. Genes bound (1):
YIR020C

ChIP (direct evidence; Shock 2009, PMID 19218425). Strain S288c. Condition: Δhog1 background; cells grown under basal conditions. Genes bound (3):
FLO11, PGU1, CLN1

DNA footprinting (direct evidence; Madhani 1997, PMID 9036858). Strain S288c. Condition: in vitro. Genes bound (1):
TEC1

Chip-on-chip (direct evidence; Zeitlinger 2003, PMID 12732146). Strain S288c. Condition: YPD medium + 1% butanol (filamentous growth). Genes bound (57):
HIM1, VHR2, SHO1, SCS2, YER138W-A, BEM2, ACT1, PYC1, MSB2, YGR039W, STE12, RPL42B, CHS7, YIL141W, AXL2, RPI1, BAR1, ELO1, CDC6, GFA1, YKL097C, CWP2, CWP1, YJU2, FPT1,
PRY2, YKR041W, KTR2, RAX2, BUD8, INA1, GID8, GAT2, CLN1, RNA1, TAF9, CLA4, PCL1, WSC2, POP3, TCB2, MSG5, WSC3, CSI2, TCB1, SVS1, YPR002C-A, YBL107W-A, PEP1, FUS3,
UBC4, TEC1, YDR316W-B, YDR316W-A, YER137C-A, YPR158W-A, YPR158W-B

Chip-on-chip (direct evidence; Harbison 2004, PMID 15343339). Strain S288c. Condition: YPD medium; mid-log phase. Genes bound (42):
FUS1, PCL2, CDC48, CPP2, HIM1, SHO1, SCS2, YER189W, YRF1-2, ACT1, PYC1, MSB2, YGR039W, TOS2, STE12, RPI1, SWE1, MNN5, YKL097C, CWP2, YJU2, YKR041W, YLL065W, BPT1, YLR463C,
YLR465C, YRF1-5, YNL337W, ERG24, PRM1, MFA2, MSG5, SFG1, PEP1, FUS3, UBC4, TEC1, YDR316W-B, YDR316W-A, YAR010C, YBR012W-A, YBR012W-B

Chip-on-chip (direct evidence; Harbison 2004, PMID 15343339). Strain S288c. Genes bound (42):
FIG2, AAD3, SCC2, GIC2, MFA1, STP1, SPS2, UTR2, HOS2, IME4, AGA2, GPA1, RPL42B, CHS7, SIM1, GFA1, KTR2, SRL3, RAX2, VPS38, KAR5, GID8, GAT2, MSS11, FUS2,
PCL1, WSC2, POP3, AGA1, WSC3, AFI1, CBC2, SVS1, SGE1, BUD14, ADE1, FIG1, YDR098C-B, YDR098C-A, YER137C-A, YPR158W-A, YPR158W-B

Chip-on-chip (direct evidence; Borneman 2006, PMID 16449570). Strain S288c. Condition: Low nitrogen (SLAD) medium. Genes bound (150):
BEM1, DUR12, YBR209W, TVS1, VCX1, PCL2, PSA1, KNH1, STP4, SIT4, LYS14, SED1, STB3, ADK1, YDR274C, TLD1, GIC2, HXT7, ESF1, LSM6, RGA2, ATO3, EFT2, APT2, SNA2,
URA3, GLC3, SHO1, FTR1, LSM5, ACT1, HXK1, IRC7, TOS3, MPT5, RAD54, SUT1, RPL9A, TOS8, MSB2, FMP48, PIL1, MEP1, YGR122W, RSR1, YGR153W, QCR9, CRH1, HIP1, SMI1,
BNS1, PHO81, YHB1, MGA1, RIE1, NOP19, RIM4, DUR3, RPS20, ERG11, STE12, HXT4, HXT1, HXT5, AXL2, RPI1, RHO3, MET28, YAP5, FLO11, MRS1, DAL1, DAL4, DAL2, DAL7,
SWE1, MNN5, SFH5, MDV1, KTI12, HAP4, YKL097C, CWP2, YJU2, PHD1, IXR1, SPO14, DAL80, GAP1, RAX2, FKS1, KAP95, FPR4, VBA1, GID8, GAT2, CLN1, RAD14, ERG2, FAA4,
KRE1, VNX1, PCL1, YNL208W, RHO5, RPS3, MPF1, MEP2, FYV6, KRE33, ESBP6, NAF1, TCB2, RCF2, ARE2, CPR8, FRE4, ARG1, DDR2, TOS7, CIN5, DFG16, HMS1, RSB1, TCB1,
GAC1, MBF1, BUD7, SPS4, SFG1, HSH49, TYE7, CUP9, SUR1, SKS1, RMI1, OPY2, SUE1, AQY1, CDC24, ATP1, APL3, PET9, DSF2, UBC4, TEC1, UBX6, YGL007C-A, YGL006W-A, YOR032W-A

Chip-on-chip (direct evidence; Borneman 2007, PMID 17638031). Strain S288c. Genes bound (430):
PHO5, PBY1, TKL2, TEF2, HSL7, CKS1, TBS1, APD1, TOS1, YSY6, BEM1, MCM7, DUR12, ERV15, PAU24, YCL021W-A, CIT2, CWH43, YCR023C, RHB1, PRR2, MRX19, PCL2, PSA1, KNH1,
STP4, SIT4, SNQ2, LYS14, ENA1, RSM10, NRG1, HEM13, SED1, GRX3, BMH2, MRX16, STB3, SEC7, HSP42, SND1, CCT6, GCD6, YDR249C, PAM1, YAP6, EXG2, YDR262W, TLD1, GIC2,
HIM1, HXT7, HXT6, HXT3, ESF1, LSM6, RGA2, ATO3, EFT2, APT2, ECM11, RPS17B, ADA2, YHP1, PPN1, GNP1, SMT3, SNA2, HLR1, CAN1, NPR2, UTR2, URA3, GCN4, MIT1,
IRC22, MNN1, FCY2, VHR2, ALD5, PTP3, FLO8, SHO1, YER137C, YER138W-A, FTR1, LSM5, PEA2, SPI1, YER158C, BUR6, BMH1, TOG1, PUG1, EMP47, RGD2, ACT1, MDJ1, HSP12, HXK1,
IRC7, TOS3, MPT5, RAD54, SUT1, RCK1, RRT6, TIP20, TOS8, RPL7A, PNC1, VIR1, MSB2, RPS25A, MSP1, GSC2, KSS1, FMP48, ERG25, PCP1, MEP1, VSB1, SKN1, RSR1, YGR153W,
RTS3, TIF4631, CRH1, HIP1, CRM1, TOS2, PET54, SMI1, BNS1, PHO81, YHB1, MGA1, RIE1, NOP19, PAU12, PAU13, DFP4, RIM4, DUR3, RPS20, ERG11, YHR033W, STE12, HXT4, HXT1,
RPL42B, CHS7, IMA3, AXL2, SIM1, RPI1, RHO3, PRM5, HIS5, BMT5, PRK1, FLO11, MRS1, DAL1, DAL4, DAL2, IMA5, HXT8, ELO1, CDC6, SWE1, MNN5, CIS3, SFH5, URA2,
SET4, BNA1, IME1, RPL43B, CPA2, YMR1, RSM7, YJR115W, RPS5, RSF2, BAT2, DAL5, MNN4, COY1, PIR1, PIR3, APE2, RPS27A, KTI12, HAP4, GFA1, APE1, HSL1, CWP2, CWP1,
YJU2, PHD1, IXR1, MAE1, TFA1, SFT1, RPL14A, FPT1, PRY2, SPO14, DAL80, KAE1, GAP1, YKR041W, UTH1, SRL3, SKG1, SIR1, YLL054C, AQY2, IZH3, MLH2, NFG1, NRS1, RAX2,
CCW12, HOG1, CCC1, ADY4, SSP120, YLR257W, MET17, MID2, FKS1, KAP95, BUD8, DUS3, SFP1, INA1, PUN1, VPS36, NGK1, RPM2, UFO1, TCB3, VPS71, PLB2, SOK2, SPO20, MSN2,
ARA2, ARG80, ERB1, FAR3, ISF1, ADH3, VBA1, RPL15B, NCW1, GID8, GAT2, MSS11, DDR48, ICY1, CLN1, RAD14, ERG2, RNA1, TAF9, CUS1, YHM2, COA6, FAA4, RKR1, HOR7,
YMR265C, RSN1, YME2, SCW10, FKS3, FET4, KRE1, VNX1, PCL1, SEC21, WSC2, POP3, ZWF1, YNL208W, RHO5, RPS3, YGP1, MPF1, MEP2, FYV6, KRE33, AVT4, RHO2, TCB2, POR1,
VAC7, MSG5, RCF2, CPR8, FRE4, MSB4, NDJ1, ITR2, ADH1, PHM7, IRA2, MAM3, GPD2, DDR2, SIL1, GAS5, TOS7, CSI2, CIN5, DFG16, HMS1, RSB1, TCB1, YVC1, RGS2,
IAH1, RGA1, GAC1, PEX27, ENV9, SRL1, TPO4, MOD5, MBF1, BUD7, RAX1, SPS4, SFG1, FRT1, MYO2, YOR342C, TYE7, REV1, PUT4, CIN1, GDH1, FIT2, DIP5, THI21, YPL257W,
FLC1, CUP9, OYE3, DAP1, MOT1, RPS9A, ALD6, SKS1, RMI1, IRC15, SWI1, SUT2, CMR3, YPR015C, YPR063C, ROX1, OPY2, MEP3, YPR148C, NCE102, NCA2, TPO3, TDA6, KRE6, AQY1,
CDC24, CLN3, CYC3, CDC19, MYO4, FRT2, PHO11, ATP1, COR1, YBL044W, ECM13, FUI1, PRE7, YBL029C-A, YBL029W, YBL028C, RPL19B, RRN6, SCT1, UTP20, DSF2, IPP1, FUR4, RPS11B, NRG2,
TIP1, SLM4, ECM33, UBC4, TEC1, ALY2, TAX4, UBX6, SDH9, YDR169C-A, LYS20, YDR524C-B, YER053C-A, YGL007C-A, YGL006W-A, YGR121W-A, YHL015W-A, YIR018C-A, YLR157W-C, YKL096C-B, CMC4, YMR247W-A, YOL019W-A, YOR032W-A, YOR376W-A,
SPO24, YJL047C-A, YHR213W-B, YLR412C-A, YOR192C-C

Northern blot - wt vs TF mutant (indirect evidence; Rupp 1999, PMID 10064592). Strain S288c. Condition: SD medium; mid-log phase. Genes positively regulated (1):
FLO11

Microarray analysis - wt vs TF mutant (indirect evidence; Madhani 1999, PMID 10535956). Strain S288c. Genes regulated, sign not stated (1):
TSL1

Northern blot - wt vs TF overexpression (indirect evidence; Madhani 1999, PMID 10535956). Strain S288c. Condition: Pseudohyphal growth conditions (4h of growth in yeast nitrogen base containing 50 μM ammonium sulfate). Genes positively regulated (1):
CLN1

Northern blot - wt vs TF overexpression (indirect evidence; Köhler 2002, PMID 12455687). Strain S288c. Condition: cells grown to mid log phase in synthetic medium; multicopy or galactose-induced TF. Genes positively regulated (1):
FLO11

lacZ - wt vs TF overexpression (indirect evidence; Köhler 2002, PMID 12455687). Strain S288c. Condition: cells grown to mid log phase in synthetic medium; multicopy or galactose-induced TF. Genes positively regulated (1):
PGU1

 (Gagiano 2003, PMID 12492858). Strain S288c. Genes regulated, sign not stated (2):
FLO11, STA2

Northern blot - wt vs TF mutant (indirect evidence; Halme 2004, PMID 15016375). Strain S288c. Condition: no growth conditions indicated. Genes positively regulated (1):
FLO10

Northern blot - wt vs TF mutant (indirect evidence; van Dyk 2005, PMID 15466424). Strain S288c. Condition: SCD medium. Genes positively regulated (1):
FLO11

lacZ - wt vs TF mutant (indirect evidence; Kim 2004, PMID 15485921). Strain S288c. Condition: Medium 2%glycerol-ethanol. Genes positively regulated (1):
STA1

RT-PCR - wt vs TF mutant (indirect evidence; Chen 2006, PMID 16618799). Strain S288c. Condition: cells grown to mid-exponential phase in synthetic medium incubated 4h with aromatic alcohols (phenylethanol and tryptophol). Genes positively regulated (1):
FLO11

GFP - wt vs TF overexpression (indirect evidence; Jin 2008, PMID 17989363). Strain S288c. Condition: filamentous growth inducing conditions. Genes positively regulated (1):
FLO11

RT-PCR - wt vs TF mutant (indirect evidence; Fichtner 2007, PMID 18001350). Strain S288C. Condition: wt versus TF mutant  Sc media  OD:0.7. Genes negatively regulated (2):
FLO11, FLO1

Overexpression of TF (indirect evidence; Louw 2010, PMID 19840115). Strain S288c. Condition: Galactose. Genes positively regulated (1):
PGU1

lacZ - wt vs TF mutant (indirect evidence; Furukawa 2009, PMID 19889095). Strain S288c. Condition: YPD + 1.2mM sorbitol. Genes negatively regulated (1):
AQY2

RT-PCR - wt vs TF mutant (indirect evidence; Chavel 2010, PMID 20333241). Strain SIGMA1278b. Condition: wt vs DELTAtec1: total RNA was isolated from 25 ml cultures grown in YEP GAL for 8h. Genes negatively regulated (2):
MSB2, FLO11

Microarray analysis - wt vs TF mutant (indirect evidence; Reimand 2010, PMID 20385592). Strain S288c. Condition: YPD medium; mid-log phase. Genes positively regulated (5):
YML116W-A, YML009C-A, YDR034C-D, YGR161C-D, YDR210C-D

Northern blot - wt vs TF mutant (indirect evidence; Brückner 2011, PMID 21840851). Strain S288c. Condition: YPD medium; mid-log phase. Genes positively regulated (2):
FLO11, CLN1

lacZ - wt vs TF mutant (indirect evidence; Zhao 2013, PMID 23067114). Strain S288c. Condition: YNBD medium; mid-log phase. Genes positively regulated (1):
FLO11

R-SGA WT vs TF mutant (indirect evidence; Kahana-Edwin 2013, PMID 24236068). Strain S288c. Condition: diplod cells - minimal medium. Genes positively regulated (1):
IME1

Microarray analysis - wt vs TF mutant (indirect evidence; van der Felden 2014, PMID 24732795). Strain S288c. Condition: SC medium. Genes positively regulated (5):
FMP45, HSP12, MSB2, YJU2, SFG1

GFP - wt vs TF mutant (indirect evidence; van der Felden 2014, PMID 24732795). Strain S288c. Condition: SC medium. Genes positively regulated (1):
FLO11

Northern blot - wt vs TF mutant (indirect evidence; Scherz 2014, PMID 25009170). Strain S288c. Condition: DELTAtec1 grown for 96 hr in square 120-mm · 120-mm Petri dishes in Synthetic complete (SC) media and amino acids: adenine sulfate 20 mg/liter; uracil 38 mg/liter; Lhistidine 38 mg/liter; L-arginine 38 mg/liter; L-tryptophan 38 mg/liter; L-methoinine 38 mg/liter; L-tyrosine 15 mg/liter; L-leucine 57 mg/liter;L-isoleucine 57 mg/liter; L-lysine 57 mg/liter; L-phenylalanine 48 mg/liter; L-valine 57 mg. Genes positively regulated (1):
FLO11

RT-PCR - wt vs. TF mutant (indirect evidence; Vandermeulen 2022, PMID 34982769). Strain PC538. Condition: YPD  48h, 30. Genes positively regulated (2):
FLO11, SFG1

RT-PCR - wt vs. TF mutant (indirect evidence; Vandermeulen 2022, PMID 34982769). Strain PC538. Condition: YPGAL 48h, 30. Genes positively regulated (2):
FLO11, SFG1

Microarray analysis - wt vs TF overexpression (indirect evidence; Madhani 1999, PMID 10535956). Strain S288c. Condition: Pseudohyphal growth conditions (4h of growth in yeast nitrogen base containing 50 μM ammonium sulfate). Genes negatively regulated (995):
SEO1, PHO5, VPS15, YMC2, CYC8, RAD16, TKL2, YBR144C, RTC2, TBS1, SLI15, ICS2, SSE2, SMY2, FZO1, SMP1, YBR190W, RIM2, YBR197C, MET8, OM14, SWC5, PRP5, THI2, EFM2,
RIF1, YBR292C, VBA2, PHO89, MAL31, MAL32, YBR300C, VBA3, CHA1, MAK32, SLM5, NPP1, BPH1, TVS1, SRB8, YCR085W, AAD3, ADY3, HEM3, RTN2, YDL172C, NRP1, YDL163W, YDL162C, MSH5,
BUD30, YFH1, QRI7, YDL094C, ASM4, LUC7, MRK1, BDF2, RAD59, KNH1, STP4, SLM3, YDL032W, MPS1, OSH2, YDR015C, GCV1, DAS2, FAL1, NSI1, MRH1, YDR042C, YDR053W, FMP16, YDR095C,
STE5, TRS85, YDR109C, DPB4, KIN1, ECM18, MRX16, YDR133C, NGG1, CBS2, COQ4, EBS1, UPC2, YDR215C, YDR220C, GTB1, CRF1, COX20, MET32, CTA1, MTH1, RNH202, RSC3, SUM1, RAD34,
YDR327W, RQC1, HXT7, HXT6, YDR360W, ESC2, CTS2, YDR396W, MRP20, YDR413C, SYF1, RAD30, PPZ2, LRS4, YDR442W, SSN2, YDR455C, TOM1, YDR467C, DIG2, YDR509W, KRE28, YDR535C, YDR537C, YEL067C,
YEF1, CYC7, YEL025C, GEA2, YEL014C, PAC2, SPC25, SRB4, FIR1, ZRG8, PHM8, GLN3, SPO73, PET117, FCY21, FCY22, ICL1, ARG56, NUP157, MAM1, YER135C, YER137C, FTR1, UBP3, COG3,
DNF1, CCA1, YER188W, SNZ3, AGP3, DAK2, ALR2, RGD2, LAM5, RPO41, STE2, YFL015C, HSP12, HXT10, MSH4, IGD1, LSB3, MET10, PHO4, YFR035C, IRC5, SAP155, HXK1, MNT2, ZRT1,
BRR6, TAD1, KAP114, MTO1, SEC15, YGL217C, VAM7, NCS6, MIG2, SIP2, SPT16, MDS3, CDC55, STR3, MND1, ATG1, SAE2, RAD54, RCK1, LYS5, TIP20, ROG1, FLC3, YGL138C, RSM23,
MON1, GPG1, YGL118C, YGL109W, YGL102C, PAN2, YGL088W, MAD1, YGL081W, MRH4, PKP2, GEP7, ALG13, AGA2, YGL024W, KAP122, RPN14, CDH1, IMO32, TIM21, MCO32, MUP1, YGR069W, ROM1, ENV11,
UPF3, YGR073C, PAC10, GCD2, PDC6, CTT1, UTP22, PRP31, DRN1, ESP1, VMA21, NUP57, PPT1, SYF2, YGR139W, CCM1, GTO1, PTI1, YGR160W, PUS6, MSM1, YGR176W, HGH1, YGR190C, YPP1,
SER2, AMA1, YGR226C, SOL4, GND2, APL6, YGR266W, CWC22, PXR1, YGR290W, MAL12, YHL049C, DFP4, ECM34, ARN1, VMR1, GUT1, YHL026C, NPR3, APM2, DUR3, ETP1, SHU1, GPA1, DIA4,
SPO13, YHR022C, PIH1, NEL1, YHR054C, MED6, IRE1, SAE3, LAM4, HXT4, SBE22, ANS1, RTT107, KEL1, PEX18, YAP1801, DNA2, THP2, YHR180W, RGD3, PTH1, PPX1, MNL1, VTH1, SOA1,
NIT1, SUC2, UBP7, NDC80, SDP1, SLM1, YIL100W, SGA1, YIL092W, UTP25, YIL086C, RCI37, SNP1, YIL060W, YIL055C, MET30, TIM44, FAF1, PDR11, EPS1, INP51, GAT4, YIR016W, MET28, MND2,
NRE1, YJL225C, YJL218W, OPT1, LAA1, YJL206C, PRP21, YJL202C, ACO2, CDC6, YJL193W, ATP12, PFD1, YJL175W, FMP33, YJL150W, GLG2, MDV1, GSH1, YJL027C, RRN7, PET130, YJL022W, MET3, PEX39,
GPI14, YJR020W, RBH2, RAD26, HUL4, URB2, ANB1, BFA1, PTK2, MNN14, TOR1, YJR071W, YJR087W, BIR1, FIP1, SFC1, JJJ3, YMR1, PXP2, RSM7, YJR115W, DMO1, ENT3, VPS70, RSF2,
MNS1, NMD5, MET5, DAN1, YJR154W, YKL225W, YKL222C, COS9, STE6, MST1, FAT3, LOT5, TPK3, YKL162C, YKL153W, CTK1, PMU1, SSH4, YKL123W, OAC1, PRR1, YKL115C, SEG2, YKL097C, MBR1,
CUE2, CAB3, CYT2, MDH1, LHS1, STB6, YKL070W, LPX2, RGT1, SKA1, HCS1, URB1, SFT1, BYE1, MET14, RSC4, FOX2, YKR012C, HEL1, NTR2, DBP7, SAP190, SET3, SPO14, YKR033C,
TRK2, TRM2, UTP30, MET1, YKR073C, YKR075C, VPS501, NUP133, DAD2, PRP16, TGL4, BAS1, YLL066C, AYT1, MHT1, MMP1, GTT2, YCT1, LDB18, YLL032C, BPT1, PUF3, SOF1, MMM1, THI73,
PPR1, BRE2, YEH2, IZH3, UBR2, ADE16, RIC1, NRS1, SPT8, BMT6, FMP25, ARP6, SUL2, GIS3, YLR108C, YLR112W, YLR124W, APC2, RMP1, PEP3, PCD1, YLR152C, MAS1, SHH4, UPS2,
APS1, IDP2, TFS1, YLR179C, UPS1, YKE2, YLR232W, THI7, FAR10, ARV1, CQD2, RED1, PDR8, MCM5, SMD2, RSO55, ECI1, NNT1, YLR287C, YLR296W, MET17, YLR311C, TAD3, BUD6, MMS22,
VPS65, YLR326W, JIP3, SGD1, YLR339C, RPL26A, DIC1, STE11, NMD4, GRX8, MDM30, SSQ1, VID22, PSY3, FBP1, NAM2, ART10, CST9, VPS33, AFG2, SKI2, DUS3, YLR402W, BLS1, TDA5,
ATG23, ECM30, GMC2, RIF2, NBP1, YLR465C, YML131W, COX14, MSC1, GTR1, ATR1, DAT1, CAC2, ARG81, RPM2, YML089C, TDA9, SMA2, ORC1, CYB2, CAT2, LFT1, CGI121, SRC1, NSE5,
YML018C, TRM12, SPO20, PEX9, PEX12, EIS1, RCH1, FAR3, BUB2, SEN15, SAM37, RNA14, ARG7, KAR5, AVO2, MOT3, RCO1, YMR090W, CTF13, PGM2, SPC24, SHH3, EPO1, STO1, DLT1,
SAS2, ECM16, RRB1, SIP5, YMR141C, RPS16A, YIM2, ATG16, MME1, CEP3, ALD3, HOT1, SIP18, SPT21, GCV2, GYL1, MRPL24, ICY1, YMR196W, YMR206W, HFA1, EFR3, SCJ1, FSH2, MRPL44,
TAF7, MTF1, RRP5, PEP5, FUS2, RNT1, YMR254C, YMR262W, SAP30, ZDS1, HSH155, JNM1, UPA2, FET4, YMR320W, SNO4, MDJ2, FIG4, HXT14, EMW1, STB1, MRPS18, YNL303W, RFC3, SEC21,
CUS2, YNL285W, MRPL10, MET2, YNL276C, BOR1, SEC2, LTO1, DSL1, SIP3, RTC4, TEX1, RAD50, CWC25, ATG2, NAR1, KEX2, YNL235C, ELA1, YNL228W, JJJ1, YNL226W, CNM67, ATG4, POP1,
PEX17, RIO2, RTT106, SPS18, SPS19, GCR2, YNL198C, WHI3, YNL194C, DUG3, KAR1, MRPL19, IPI3, RHO5, YNL174W, APC1, YNL171C, YNL170W, YGP1, INN1, ALF1, MFA2, MPF1, YNL143C, THO2,
FYV6, NAF1, MRP35, MLS1, YNL115C, INP52, MET4, NST1, MKT1, PMS1, RNH201, RPL9B, AQR1, ARP5, YNL058C, YNL057W, SFB2, BCL1, EFM6, HDA1, YNL017C, YNR005C, LRO1, PRP2, PPG1,
SOL1, MRPS12, RSM19, YNR042W, PET494, POP2, NOG2, BIO5, YNR065C, DSE4, AAD15, HPF1, YOL150C, CTR9, NOP8, PPM2, ARG8, TRM11, MCH4, SKM1, SHR5, WSC3, IZH4, PKH2, COQ3,
SPO21, HAL9, DUF1, IRA2, AVO1, THP1, SDH5, NBA1, HST1, ARG1, PSH1, AIM39, SPE2, YOL050C, SMC5, TAT2, SIN3, YOR024W, CYC2, HIR2, GLO4, WHI2, RAT1, ETT1, VHS3,
ASE1, SLD7, YOR062C, YNG1, VAM10, GYP1, NRT1, SKI7, BUD21, DIA2, NUP1, CRC1, YOR105W, RGS2, LEU9, INP53, YOR111W, RTC5, RIO1, GCY1, RGA1, IRC14, YOR139C, SFL1, PNO1,
PNS1, SWT1, YOR186W, SPR1, ULS1, THI72, PEX27, MRM1, HIS3, GEP3, STE13, MCT1, HER1, OSW1, TRE2, PAC1, YTM1, MOD5, SNF2, YPK9, UAF30, YOR296W, RAX1, ISW2, SNU66,
YOR318C, PMT3, YOR325W, MIP1, TEA1, UBC11, RPA190, YOR342C, MNE1, MEK1, TFB6, SOG2, GDS1, CIR2, YOR365C, GPB1, ALD4, ATF1, YOR387C, FEX1, HSP33, SAM3, SAM4, PBI1, PLC1,
YPL261C, YPL257W, BBP1, HFI1, ATG41, GYP5, GAL4, YPL247C, YPL245W, SRP68, YAR1, YPL238C, USV1, CET1, GRE1, FMP40, CBP3, NIP7, SRP72, TYW1, TPK2, OXR1, PRM3, UIP4, YPL185W,
MRN1, TCO89, NIP100, MRPL40, COX10, OYE3, MLH3, YPL162C, AIM44, RAD53, PRP46, YPL150W, YPL142C, SPP1, YPL136W, RDS2, COX11, TAF14, NAN1, KAP120, SPC29, RNY1, MRP51, BEM3, CQD1,
YPL108W, YPL102C, ELP4, ATG21, SEN54, MOT1, RPS9A, GCR1, YTA6, YPL068C, RGL1, VPS28, PDR12, DIG1, NOP4, SSN3, ISM1, PMA2, PHO85, SUV3, SKS1, RMI1, MET12, RAD1, CTF19,
SWI1, RQC2, CHL1, LSP1, YPR003C, CMR3, YPR015C, DSS4, MCM4, CSR2, NTO1, THP3, ATG11, SMK1, SEC8, UBA3, ISA2, HOS1, MDM36, YPR084W, ASA1, LEC1, SNT309, FHL1, COG4,
YTH1, ALE2, HOB2, AXL1, YLH47, ANT1, CTF4, YPR136C, RRP9, MEP3, KAR3, YPR142C, YPR147C, URN1, MAY24, GPH1, MET16, JIP5, YPR172W, DPB2, HDA3, AOS1, SMX3, GDB1, ATG13,
PZF1, RPO26, SKI3, RPC82, AQY1, HPA2, ARR1, YPR203W, GDH3, BDH2, GPB2, PTA1, MTW1, DRS2, DEP1, SSA1, PAU7, SWH1, YBL108W, SEA4, SSA3, IAI11, YBL053W, ECM13, YBL029W,
POP8, ACH1, RRN6, GAL1, FUR4, YBR027C, YBR032W, YRO2, ECM2, ARG3, YJL064W, MTR4, YJL043W, TAD2, NFT1, LYS20, YIL171W, KHS1, MIP6, MATA1

Microarray analysis - wt vs TF overexpression (indirect evidence; Madhani 1999, PMID 10535956). Strain S288c. Condition: haploid-invasive growth conditions; Haploid cells grown in YPD rich medium. Genes positively regulated (215):
YAL066W, YBR090C, YBR113W, MEC1, SPP381, YBR178W, YCL065W, FYV5, BUD31, CSM1, HBT1, UGX2, ATG9, YDL129W, EHD3, BTT1, RMD5, MOR1, RGA2, YDR417C, JIP4, PAC11, LCD1, APA2, RMD6,
HVG1, JHD1, PCL6, THO1, VHR2, BRR2, AGX1, PTR3, IRC6, YGL188C, YGL176C, SUT1, RRT6, VPS73, LIF1, YGL074C, YGL042C, RME1, UFD1, FMP48, RSM27, YGR228W, MAL11, MCO14, RRM3,
DOG1, AHT1, HXT5, TOM71, MSH1, NDT80, ATG7, BNR1, RPI1, PRM5, BMT5, PCL7, IMA4, RCY1, BUD19, ATG36, YJL182C, YJL163C, PIR5, VPS35, SFH5, MAD3, CAL4, RAD7, YJR056C,
ILM1, IBA57, PGU1, PEX1, KKQ8, RSM22, RCI50, DGR2, SRX1, SMY1, YKL076C, NUP100, CSE4, ANR2, CDC16, TOF2, ALY1, UIP5, YKR045C, FMP46, RHO4, GPT2, MSA2, PCK1, YLL037W,
YLL020C, SSK1, YLR012C, PML1, YLR031W, RSC58, MNL2, SRL2, GEP5, ICT1, USB1, SLX4, PUT1, SEC10, QRI5, ENT2, IFH1, YCS4, NKP2, NMA1, YLR374C, TUS1, MRPL4, NGK1, PDP3,
CTK3, YML108W, YML090W, ERV41, PIF1, IMD4, RSE1, TAF11, AIM34, BUD22, CSM3, CTF18, VBA1, YPK2, EUC1, ERG29, LDO45, RTP1, MRE11, YMR253C, YKU70, YMR326C, YTP1, VID27, MDG1,
YNL120C, DMA2, YNR066C, YNR068C, BSC5, YOL162W, MPD2, PHM7, NUF2, CRT10, PSK2, IFM1, DNL4, AUS1, ROD1, SGT1, YOR082C, TCB1, YOR121C, SPP2, ATG40, YRR1, YOR169C, MPC54, YOR292C,
YOR309C, YOR314W, PDR10, YOR338W, YOR343C, CIN1, FRE3, APM1, YPL251W, YPL216W, RSA1, POS5, RRD2, MKK2, SPO19, MUK1, YPL039W, AEP3, ICL2, TIP41, MED1, YPR076W, YPR089W, YPR096C, ISR1,
YPR127W, NOC4, BSP1, YPR177C, YPR195C, YPR196W, ARR2, YPR202W, GIP4, YAR066W, FMP23, YJL086C, PRY3, CHM7, VPS53

Microarray analysis - wt vs TF mutant (indirect evidence; Madhani 1999, PMID 10535956). Strain S288c. Condition: Pseudohyphal growth conditions (4h of growth in yeast nitrogen base containing 50 μM ammonium sulfate). Genes negatively regulated (193):
YAL065C, PHO3, BMT2, CNS1, EXO5, PEX32, PCH2, NTC20, MED8, TDP1, YBR226C, MAL33, LRE1, YCL046W, FUS1, PGS1, YCR041W, IMG1, YCR049C, YCR064C, GIT1, MRX19, YDL152W, COP1, SCM3,
YDL062W, USO1, YDL026W, RTK1, GAL3, ATG31, TGL2, YDR102C, RGP1, DOP1, RAD9, SPR28, IVY1, SNU56, RKM4, YDR269C, YDR271C, GPI11, TFB1, YDR355C, BCS1, HKR1, ECM11, PKH3, VPS72,
PSP1, GNP1, YDR514C, URC2, YDR521W, STL1, YDR541C, EAF5, NPP2, SAP1, TDA2, YER076C, MRX1, LDM1, YER097W, UBP9, YER186C, YFL068W, ZNF1, YFL051C, EPL1, ATG18, YFR054C, EDC1, YGL218W,
POX1, MRM2, SCS3, CUE3, TYW3, RIM8, PGD1, JAC1, TFC4, ART5, TEL2, CAF130, MRPS35, PSD2, ATF2, KEL2, RAD2, YGR265W, YGR269W, SLH1, UPA1, PXP3, YHL037C, YHL012W, STP2,
ARD1, RPP1, CTM1, ORC6, PEX28, PFS1, YIL163C, HOS4, YIL102C, HOP1, YIL058W, ULP2, VLD1, PEX2, CBP1, SMT1, YJL135W, MLO127, STE18, YJR128W, EFM3, LTV1, RMA1, MMO1, YKL030W,
ECM9, YKR015C, RQT4, SRP40, YLL059C, RNP1, PSR1, GAT3, YLR041W, FRE8, BUD28, HRT3, DCN1, ACE2, DPH6, RFX1, ATG26, YLR255C, YLR269C, YSH1, EST2, SPO77, CDC73, YLR444C, YLR463C,
SOK2, AEP1, DNF3, YMR187C, DML1, UBP8, ERR3, SNZ2, YNL319W, FAR11, YNL018C, SWM2, PUL3, AIF1, YOL166C, YOL134C, RRI2, MSE1, PHO80, RRP36, YOR364W, YOR376W, IPL1, YPL205C, AFT2,
REV3, YPL062W, YPL025C, SYT1, TDA6, LDS1, NTG1, YAR062W, IMD1, YBL044W, APL3, HEK2, MUM2, TAT1, ECM8, LOH1, ECM19, YCL075W

Microarray analysis - wt vs TF overexpression (indirect evidence; Madhani 1999, PMID 10535956). Strain S288c. Condition: Pseudohyphal growth conditions (4h of growth in yeast nitrogen base containing 50 μM ammonium sulfate). Genes positively regulated (1115):
YAL064W, YBR089W, PBY1, YBR096W, MMS4, EXO84, SIF2, AIM3, ALG1, ATG14, CCZ1, YBR134W, ATG42, ARA1, TOS1, TYR1, YBR174C, EHT1, YBR184W, AIM4, NGR1, SDS24, YBR225W, SLX1, PBP2,
ARC40, ALG7, RRT2, MRPS5, SRB6, MTC4, YBR259W, RGD1, TSC10, UBX7, YBR277C, YBR284W, SUL1, COS2, VAC17, KAR4, POF1, GRX1, BUD3, STP22, YCR006C, DFP3, RVS161, POL4, CTO1,
SRD1, HSP30, YCR022C, SNT1, ELO2, YCR050C, RSC6, HCM1, ATG15, SSK22, ABP1, KIN82, CDC50, YCR099C, EMA35, YCR101C, ADH7, RDS1, COS7, MPH2, AAD4, YDL242W, YDL241W, GYP7, MFG1,
PTP1, SHS1, WHI4, FMP45, YDL211C, CWC2, ACK1, YDL199C, YDL196W, RBS1, YDL186W, FAP7, CDC9, ENT1, CMR1, CLB3, CYK3, NUP84, KIN28, MSS2, NSE4, DUN1, YET3, CBS1, YDL050C,
FAD1, ARP2, DIA3, YDL023C, CDC7, YDL012C, GRX6, PTC1, MCD1, RMD1, RAD57, PSF1, DAD1, MLG1, REG1, ENA1, DBF4, PST1, RRG1, RTR2, SNF11, SHU2, VPS41, AFR1, SLU7,
GIS1, MSH6, FOB1, PDS1, YDR114C, TMA64, INO2, SAC6, HPR1, NUM1, NBP2, SEC5, ARG82, SCC2, SAS4, CPP2, ADR1, YDR222W, BUD26, AMD2, TRS23, PAM1, CHL4, EXG2, AKR1,
DON1, HNT2, SRB7, GIC2, OMS1, HIM1, MCM21, YFT2, SWA2, YCG1, YSP2, SWR1, YDR344C, SBE2, SPC110, GGA1, PHO92, NKP1, URH1, YDR401W, DIT2, SIZ1, YDR426C, YDR431W, NPL3,
PPM1, YDR444W, YHP1, YDR476C, CWC21, VPS60, ITR1, SEC20, GIN4, EMI1, SLF1, SPS2, AGE1, HLR1, YEL075C, YEL073C, PCM1, GLY1, YEL045C, UTR2, UTR5, ECM10, URA3, GTT3, VAC8,
YEL010W, YEL008W, WBP1, PMI40, SEC3, BIM1, CHO1, SAH1, RNR1, PTP3, ICP55, SER3, AIM10, PTC2, AST2, RTT105, GLE2, FLO8, SWI4, RSP5, VFA1, UBP5, PEA2, BEM2, ADK2,
RAD3, RAD24, ISC10, TOG1, PUG1, YER189W, YFL067W, YFL065C, YFL064C, YFL063W, COS4, SEC53, OTU1, YFL040W, TUB2, MOB2, HAC1, AUA1, SMC1, BLM10, VTC2, YPI1, YFR006W, FAR7, DCV1,
IOC3, GSY1, AIP5, YFR018C, ROG3, ECO1, CDC14, RRT5, OSW7, DUG1, YFR056C, YFR057W, YGL262W, YGL260W, FZF1, HFM1, RMR1, ZIP2, RAI1, ANK1, YGL230C, YGL214W, YGL204C, EMP24, YGL193C,
IME4, YGL182C, MPT5, SUA5, CUP2, YRB30, YIP5, AIM14, ARI1, AMS1, INO80, GPI10, HUL5, PCL10, ITC1, YGL132W, USE1, SPC105, GUP1, SCY1, MPS2, YGL072C, AFT1, YBP2, PRM8,
YGL052W, MST27, DST1, YGL041C, YGL039W, STT3, BIL2, PUF4, EFM5, CUL3, YGR011W, EAT1, YGR016W, YGR017W, MTL1, YGR026W, CAX4, YGR039W, MTE1, YGR045C, TAM41, YGR050C, YGR051C, YGR054W, LST7,
PEF1, YGR064W, GID10, YGR067C, PRP38, PEX8, TWF1, DBF2, YGR107W, CLD1, SHY1, YGR126W, YGR127W, UTP8, FHN1, PHB1, LSB1, CBF2, BTN2, ECL1, GPC1, RSR1, YGR153W, YGR164W, TRS65,
CLC1, PEX35, TFG1, BUB1, CRH1, XKS1, FYV8, PMT6, ZPR1, SLI1, RTA1, GPI1, CRM1, PET54, HSV2, DIE2, BNS1, PHO81, YHB1, SPG1, YGR237C, MGA1, HUA1, EFG1, RTT102,
BGL2, ERV29, MAL13, YGR293C, COS6, YHL050C, COS8, YHL041W, GOS1, SPO11, AIM17, YAP3, STE20, YHL005C, NEM1, VPS29, MYO1, MAS2, SLT2, MSC7, YHK8, VMA22, HTD2, OSH3, NMD2,
KSP1, STE12, NAM8, YHR095W, PAL2, SFB3, GRE3, GGA2, SET1, EPT1, YHS7, ARP1, WSS1, SPL2, ARO9, YHR140W, CHS7, DSE2, DCD1, CRP1, SKG6, MTC6, SPO12, SPO16, LAM1,
REC104, DBP8, SPC97, YHR173C, CTR2, ROF1, SSP1, KOG1, UTP9, AIM18, SET5, CRG1, FLO5, YHR212C, YHR213W, YHR214W, YHR218W, YIL177C, AIM20, GUT2, RRD1, VPR1, ESL1, MCM10, SLN1,
AXL2, REV7, TPM2, CSM2, ASG1, MET18, RRT14, AYR1, SIM1, POG1, QDR1, SEC24, DPH1, XBP1, FYV10, PRK1, YIL089W, AIR1, SEC28, SPO22, YIL067C, YRB2, DFG10, TED1, CKA1,
EMA17, YIL028W, IRR1, SNL1, BAR1, DOT5, FAA3, YIA6, CFD1, SGN1, IST3, PRI1, MSL1, FLO11, YIR020C, DAL81, INA22, DAL1, DAL4, DAL7, MGA2, YPS6, YIR042C, YIR044C, YJL213W,
NUC1, ECM25, SWE1, RBH1, SWI3, TOH1, ASG7, YJL169W, SET2, HAL5, TPK1, HSP150, CIS3, FAR1, SSY5, INO1, IDS2, ROQ1, YJL132W, SPT10, NIT2, YJL120W, YJL118W, ASF1, PRM10,
YJL107C, IME2, GSM1, MEF2, CHS6, BCK1, BBC1, MPS3, YJL017W, YJL015C, RPC17, NOP9, CYR1, OST1, RAV1, YJR038C, POL32, OPI3, CDC11, YJR098C, LIH1, ABM1, JHD2, MCM22, HIR3,
YJR142W, YJR146W, HMS2, SOR1, MPH3, COS5, YJR162C, YKL223W, MCH2, FRE2, SRY1, DOA1, MNN4, PTK1, YKL177W, NNK1, MCD4, PIR1, PIR3, KDX1, RCN1, APE2, YKL136W, MYO3, PGM1,
RAD27, KTI12, GFA1, HSL1, CWP1, YKL091C, RRP14, TEF4, OSI1, DCW1, PRI2, PHD1, SPT23, FPT1, PRY2, YSR3, DYN1, PAM17, SRL3, VBA5, GEX2, YLL067C, JLP1, RRT7, SPA2,
SPO75, SFI1, TEN1, RAD5, PAU23, NFG1, YLR046C, MLO50, OSW2, FYV7, XYL2, BOS1, EMP46, SMC4, CSF1, CHA4, CDC45, CCW12, YLR111W, YPS1, YPS3, YLR122C, CKI1, TIS11, NHA1,
SLS1, YLR140W, YLR156W, YLR159W, YLR162W, PUS5, YLR169W, YLR171W, TOS4, SKG3, MMR1, NCW2, CLB4, TUB4, CRR1, FRE1, CPR6, YLR217W, ADY4, TOP3, VPS34, CSC1, YLR280C, YLR282C, CTS1,
CDA2, IMH1, CDC3, MID2, YLR338W, YLR345W, CIS1, CTF3, VIP1, PUN1, YLR416C, VPS36, SPP382, YLR428C, CRN1, CNA1, TSR2, CAR2, COS3, RSC9, ZDS2, YML096W, RAD10, YML084W, YML083C,
OGG1, AIM32, RRN11, NDC1, UNG1, PSP2, MVP1, PLB1, CSI1, TAP42, HOF1, ARP9, MSN2, YET2, NUP116, RIM9, PDS5, YMR084W, SNO1, YMR103C, YMR122C, PSO2, FDO1, NUP53, RIM13,
MSS11, ADD37, CIK1, GAS3, TRI1, RNH1, BCH1, DFG5, ADG3, YMR245W, GTO3, PET111, ROY1, TPS3, YMR265C, PPA2, PRP24, TMA23, RRN9, RCE1, FCP1, CAT8, RIT1, DSS1, GSR1,
SCW10, DIA1, YMR317W, YMR324C, YNL337W, COS1, SNO2, THI12, AAD14, EGT2, YNL324W, PHA2, TOS6, CLA4, MON2, YNL296W, MSB3, PCL1, WSC2, PRM1, TOF1, BSC4, YNL266W, IST1, FOL1,
SQS1, MGS1, PPN2, MER1, YNL203C, PSY2, CHS1, YNL184C, YNL179C, PSD1, BNI5, ASI2, PGA1, EAF7, NRK1, TEP1, SPC98, YNL109W, POL1, YNL095C, YPT53, YNL092W, RHO2, SNN1, SAL1,
EOS1, NIS1, MLF3, MSK1, LAP2, YIP3, YNL043C, BDP1, NCE103, YNL034W, HHF2, SSN8, ARK1, YNL013C, SPO1, IDP3, HRB1, DOM34, VPS27, NRM1, CSE2, ARE2, YNR021W, MRPL50, SNF12,
YNR025C, ARC35, MVD1, AGA1, YNR048W, MNT4, PUL4, YNR064C, PDR18, YNR071C, HXT17, MAN2, COS10, CSS3, ENB1, IMA2, HXT11, PSF3, RTC1, BSC6, YOL131W, YOL118C, PTH4, INO4, YOL107W,
YOL099C, TRM10, MSH2, REX4, RTG1, INP54, APM4, THI20, GSH2, RRT8, LDS2, YOL046C, NGL1, YOL037C, YOL029C, YAP7, ESC8, CMK2, IRC10, YOL014W, HTZ1, PLB3, CSI2, PFA4, YOR012W,
YOR019W, DDL1, HST3, YOR029W, DFG16, EXO1, SHE4, PEP12, YOR053W, YOR055W, SGO1, CDC21, UFE1, RTS2, OST3, YVC1, YOR097C, YOR102W, PIN2, CEX1, CIM1, BAG7, SIA1, ARP8, LSC1,
YOR146W, SLP1, YOR170W, YRM1, HEM15, GAC1, DCI1, FYV12, MSB1, SLK19, MCA1, BFR1, YOR199W, PTP2, SAS5, SPR2, RUD3, RCN2, YOR225W, KIN4, HES1, ABP140, ESA1, SRL1, YOR248W,
